Th1 Cell
Rostock disease maps (immune cells, liver, lysosome). Organism: Homo sapiens.

Steps:
1. IL12A [DC / NKT / macrophage / CD4+ T cell] => IL12A (transport; PMID 24751819, 31795299)
2. IL12A + IL12B + il12 receptor (IL12RB1:IL12RB2) [Th1 cell] => il12:il12r (IL12A:IL12RB1:IL12RB2) [Th1 cell] (association; PMID 20479986, 17575072)
3. IL12A activates th1 response (PMID 20479986)
4. il12:il12r (IL12A:IL12RB1:IL12RB2) [Th1 cell] activates th1 ifngr signaling via jak-stat [Th1 cell] (PMID 17575072)
5. STAT4 [Th1 cell] => STAT4 [Th1 cell] (requires th1 ifngr signaling via jak-stat [Th1 cell]; PMID 14688310, 20479986)
6. STAT1 [Th1 cell] => STAT1 [Th1 cell] (requires th1 ifngr signaling via jak-stat [Th1 cell]; PMID 11397944)
7. TBX21 mRNA [Th1 cell nucleus] => TBX21 (catalysed by STAT4 [Th1 cell], STAT1 [Th1 cell]; inhibited by GATA3 [Th2 cell]; PMID 20103781)
8. IL12RB1 mRNA [Th1 cell nucleus] => IL12RB1 (catalysed by STAT4 [Th1 cell], TBX21; PMID 20843320, 22685315)
9. IL12RB2 mRNA [Th1 cell nucleus] => IL12RB2 (catalysed by STAT4 [Th1 cell], TBX21; PMID 20843320, 22685315)
10. IL2 mRNA [Th1 cell nucleus] => IL2 (catalysed by STAT4 [Th1 cell]; PMID 32226303)
11. IFNG mRNA [Th1 cell nucleus] => IFNG (catalysed by TBX21, RUNX3; PMID 20103781, 22685315)
12. RUNX3 mRNA [Th1 cell nucleus] => RUNX3 (catalysed by TBX21; PMID 22685315)
13. TBX21 inhibits GATA3 [Th2 cell] (PMID 20399120)
14. IFNG => IFNG (transport; PMID 20103781)
15. IFNG + ifngr (IFNGR1:IFNGR2) [Th1 cell] => ifng:ifngr (IFNGR1:IFNGR2:IFNG) [Th1 cell] (association; PMID 11397944)
16. IFNG + ifngr (IFNGR2:IFNGR1) [Cell] => ifng:ifngr (IFNGR1:IFNGR2:IFNG) [Cell] (association; PMID 20103781)
17. IFNG inhibits th2 response [Th2 cell] (PMID 11905838)
18. IFNG activates cell mediated immunity
19. IFNG activates induce autoimmunity (PMID 11905838)
20. ifng:ifngr (IFNGR1:IFNGR2:IFNG) [Th1 cell] activates th1 ifngr signaling via jak-stat [Th1 cell] (PMID 23325835)
21. ifng:ifngr (IFNGR1:IFNGR2:IFNG) [Cell] activates macrophage activation [Cell] (PMID 29856726)
22. RUNX3 inhibits GATA3 [Th2 cell] (PMID 19933870)
23. GATA3 [Th2 cell] activates th2 response [Th2 cell] (PMID 19933870)
24. IL12RB1 + IL12RB2 => il12 receptor (IL12RB1:IL12RB2) [Th1 cell] (association)
25. IL2 activates t cell response (PMID 29677473)
26. IL2 activates induce autoimmunity (PMID 11905838)
27. IL12B [DC / NKT / macrophage / CD4+ T cell] => IL12B (transport; PMID 31795299)
28. IL12B activates th1 response (PMID 7722452)
29. Th1 proteins (TBX21:IFNG:IL12RB2:IL12RB1:IL2:RUNX3) {family} [Th1 cell] activates th1 response [Th1 cell] (PMID 28623086)
30. IFNG [DC / NKT / macrophage / CD4+ T cell] => IFNG (transport; PMID 29615652, 11397944, 23510064)

Genes: TBX21, IFNG, IL12RB2, IL12RB1, IL2, RUNX3, IFNGR2, IFNGR1, IL12A, STAT4, IL12B, STAT1, GATA3

Outcomes and processes: th1 response, induce autoimmunity, cell mediated immunity, macrophage activation, t cell response, th2 response, th1 ifngr signaling via jak-stat